SYPL1 (Homo sapiens): relations recorded in Comparative Toxicogenomics Database

SYPL1 is affected by Arsenic [PMID 25304211]; N(alpha)-methyl-L-tryptophan [PMID 31054353]; aristolochic acid A [PMID 33212167]; benzo[a]pyrene [PMID 27901495]; cadmium atom [PMID 35301059]; copper(II) sulfate [PMID 19549813]; crocidolite asbestos [PMID 29523930]; deguelin [PMID 33512557]; dicrotophos [PMID 28302478]; disodium selenite [PMID 18175754]; gallic acid [PMID 34408198]; ivermectin [PMID 32959892]; lead(0) [PMID 28903495]; methyl methanesulfonate [PMID 23649840, 26011545]; picoxystrobin [PMID 33512557]; rotenone [PMID 33512557]; testosterone [PMID 33359661]; tunicamycin [PMID 22378314]; valproic acid [PMID 25979313, 29154799].